HmgQ regulon
Shewanella amazonensis SB2B, RegPrecise 3

Biological process: Tyrosine degradation
Effector: 4-hydroxyphenylpyruvate
Regulator family: LysR
Regulator locus tag: Sama_1570
Regulog: HmgQ - Shewanellaceae
Regulator type: Transcription factor
Regulation mode: activator (repressor)
Size: 3 genes in 2 operons
Method: comparative genomics reconstruction; positions are relative to the first gene's start codon

Regulated operons:
Operon hmgQ
  Site: ATCTAAAAATTAGAT at -66 (score 5.8)
  hmgQ (Sama_1570): Tyrosine degradation transcriptional regulator, LysR family
Operon hmgA-hpd
  Site: ATCTAATTTTTAGAT at -140 (score 5.8)
  hmgA (Sama_1569): Homogentisate 1,2-dioxygenase (EC 1.13.11.5)
  hpd (Sama_1568): 4-hydroxyphenylpyruvate dioxygenase (EC 1.13.11.27)
